# (GlcN)3 (LIdoA)2 (S)3
KEGG glycan G07449

[Properties]
* Mass: 1093.9
* Composition: (GlcN)3 (LIdoA)2 (S)3
